AI2 (SGD:S000007262)
Organism: Saccharomyces cerevisiae S288C
Type: Gene Ontology causal activity model

Annotated activities:
- AI2 has RNA-directed DNA polymerase activity [PMID 7681727]
- AI2 acts in intron homing [PMID 14612420]
Other statements:
- AI2 (located in mitochondrion) [PMID 7681727]